Dkk3 (MGI:MGI:1354952)
Organism: Mus musculus
Type: Gene Ontology causal activity model

Other statements:
- Dkk3 (located in extracellular region) [PMID 10495270]
- Dkk3 (located in extracellular region) [PMID 10570958]